EC 1.1.1.219: dihydroflavanol 4-reductase

Other names: dihydroflavonol 4-reductase; dihydrokaempferol 4-reductase; NADPH-dihydromyricetin reductase
Class: Oxidoreductases (EC 1.-.-.-) > Acting on the CH-OH group of donors (EC 1.1.-.-) > With NAD(+) or NADP(+) as acceptor (EC 1.1.1.-)
Reaction catalysed:
- a (2R,3S,4S)-leucoanthocyanidin + NADP(+) = a (2R,3R)-dihydroflavonol + NADPH + H(+)
Rhea reactions: (2R,3S,4S)-3,4-leucopelargonidin + NADP(+) = (2R,3R)-dihydrokaempferol + NADPH + H(+) (RHEA:23016); a (2R,3S,4S)-leucoanthocyanidin + NADP(+) = a (2R,3R)-dihydroflavonol + NADPH + H(+) (RHEA:54444)
Comments:
- This plant enzyme, involved in the biosynthesis of anthocyanidins, is known to act on (+)-dihydrokaempferol, (+)-taxifolin, and (+)-dihydromyricetin, although some enzymes may act only on a subset of these compounds.
- Each dihydroflavonol is reduced to the corresponding cis-flavan-3,4-diol.
- NAD(+) can act instead of NADP(+), but more slowly.
Pathways recorded on its proteins:
- Pigment biosynthesis; anthocyanin biosynthesis (11)
- Secondary metabolite biosynthesis; flavonoid biosynthesis (1)

Swiss-Prot proteins (14 in 14 organisms):
- Antirrhinum majus (Garden snapdragon): DFRA (P14721)
- Arabidopsis thaliana (Mouse-ear cress): DFRA (P51102)
- Callistephus chinensis (China aster) (Callistemma chinense): F (P51103)
- Dianthus caryophyllus (Carnation) (Clove pink): A (P51104)
- Gerbera hybrida (Daisy): DFR (P51105)
- Hordeum vulgare (Barley): ANT18 (P51106)
- Malus domestica (Apple) (Pyrus malus): DFR (Q9XES5)
- Medicago sativa (Alfalfa): DFR1 (P51109)
- Petunia hybrida (Petunia): DFRA (P14720)
- Pyrus communis (Pear) (Pyrus domestica): DFR (Q84KP0)
- Solanum lycopersicum (Tomato) (Lycopersicon esculentum): P51107
- Synechocystis sp. (strain ATCC 27184 / PCC 6803 / Kazusa): dfrA (P73212)
- Vitis vinifera (Grape): DFR (P51110)
- Zea mays (Maize): A1 (P51108)
